EC 1.1.1.160: dihydrobunolol dehydrogenase (BRENDA)
Reaction: (+/-)-5-[(tert-butylamino)-2'-hydroxypropoxy]-1,2,3,4-tetrahydro-1-naphthol + NADP+ = (+/-)-5-[(tert-butylamino)-2'-hydroxypropoxy]-3,4-dihydro-1(2H)-naphthalenone + NADPH + H+
Class: Oxidoreductases > Acting on the CH-OH group of donors > With NAD+ or NADP+ as acceptor
Synonyms: bunolol reductase, dehydrogenase, dihydrobunolol

Protein:
- Homo sapiens [Leinweber 1972]

Natural substrates and products:
- (+,-)-5-[(tert-butylamino)-2'-hydroxypropoxy]-3,4-dihydro-1(2H)-naphthalenone + NADPH -> ? (i.e. bunolol, metabolism of bunolol, a potent beta-adrenoceptor blocking agent in human liver); Homo sapiens [Leinweber 1972]

Substrates and products:
- (+,-)-5-[(tert-butylamino)-2'-hydroxypropoxy]-3,4-dihydro-1(2H)-naphthalenone + NADPH <=> (+,-)-5-[(tert-butylamino)-2'-hydroxypropoxy]-1,2,3,4-tetrahydro-1-naphthol + NADP+ (i.e. bunolol, r, also acts more slowly with NAD+; product: i.e. dihydrobunolol); Homo sapiens [Leinweber 1972]

Cofactors:
- NAD+ (slow reaction); Homo sapiens [Leinweber 1972]
- NADP+; Homo sapiens [Leinweber 1972]
- NADPH; Homo sapiens [Leinweber 1972]

Localisation:
- cytoplasm; Homo sapiens [Leinweber 1972]

Source tissue:
- liver; Homo sapiens [Leinweber 1972]

pH optimum:
- 6.7 (assay at); Homo sapiens [Leinweber 1972]

Temperature optimum:
- 37 °C (assay at); Homo sapiens [Leinweber 1972]

Storage:
- -17°C, 4 months, completely stable; Homo sapiens [Leinweber 1972]

References:
[Leinweber 1972] Leinweber, F.J.; Greenough, R.C.; Schwender, C.F.; Kaplan, H.R.; di Carlo, F.J. Bunolol metabolism by cell-free preparations of human liver: biosynthesis of dihydrobunolol (1972), Xenobiotica, 2, 191-202.